A glycan

## Properties
* Mass: 586.5
* Composition: (Gal)1 (GalNAc)1 (GlcNAc)1

This glycan is (Gal)1 (GalNAc)1 (GlcNAc)1.
KEGG glycan G07733

## Cross-references
* CCSD
* GlyTouCan: G85734JO
* JCGGDB: JCGG-STR013426
